A compound

Properties
Formula: HOR

Reactions
Orthophosphoric monoester + H2O <=> this compound + Orthophosphate (R00626, EC 3.1.3.1, 3.1.3.2)
Acetyl-CoA + this compound <=> CoA + Acetic ester (R00627, EC 2.3.1.84)
Acetic ester + H2O <=> this compound + Acetate (R00628, EC 3.1.1.6)
this compound + 3'-Phosphoadenylyl sulfate <=> Alkyl sulfate + Adenosine 3',5'-bisphosphate (R00629, EC 2.8.2.2)
Ester + H2O <=> this compound + Carboxylate (R00630, EC 3.1.1.1)
Glycerophosphodiester + H2O <=> this compound + sn-Glycerol 3-phosphate (R00857, EC 3.1.4.46)
H2O + beta-D-Glucuronoside <=> D-Glucuronate + this compound (R01478, EC 3.2.1.31)
alpha-D-Glucuronoside + H2O <=> this compound + D-Glucuronate (R01480, EC 3.2.1.139)
beta-L-Arabinoside + H2O <=> this compound + L-Arabinose (R01760, EC 3.2.1.88)
2-Deoxy-alpha-D-glucoside + H2O <=> this compound + 2-Deoxy-D-glucose (R02588, EC 3.2.1.112)
alpha-L-Fucoside + H2O <=> this compound + L-Fucose (R03162, EC 3.2.1.51)
6-Phospho-beta-D-galactoside + H2O <=> this compound + D-Galactose 6-phosphate (R03255, EC 3.2.1.85)
N5-Acyl-L-ornithine ester + H2O <=> N5-Acyl-L-ornithine + this compound (R04070, EC 3.1.1.48)
alpha-Amino acid ester + H2O <=> alpha-Amino acid + this compound (R04191, EC 3.1.1.43)
trans-Cinnamoyl beta-D-glucoside + this compound <=> Alkyl cinnamate + D-Glucose (R04411, EC 2.3.1.152)
6-O-(beta-D-Xylopyranosyl)-beta-D-glucopyranoside + H2O <=> 6-O-(beta-D-Xylopyranosyl)-beta-D-glucopyranose + this compound (R05788, EC 3.2.1.149)
this compound + NAD+ <=> Aldehyde + NADH + H+ (R07326, EC 1.1.1.71)
this compound + NADP+ <=> Aldehyde + NADPH + H+ (R07328, EC 1.1.1.2, 1.1.1.71)
(9Z)-Octadecenoic acid + Lipid hydroperoxide <=> 9,10-Epoxystearate + this compound (R09462, EC 1.11.2.3)
18-Hydroxyoleate + Lipid hydroperoxide <=> 9,10-Epoxy-18-hydroxystearate + this compound (R09463, EC 1.11.2.3)
4-O-Methyl-D-glucopyranuronate ester + H2O <=> 4-O-Methyl-D-glucuronic acid + this compound (R12748, EC 3.1.1.117)
Alkyl sulfate + H2O <=> this compound + Sulfate (R12797, EC 3.1.6.21)
N-Methyl carbamate ester + H2O <=> this compound + Methylamine + CO2 (R12942, EC 3.5.1.137)

This compound is Alcohol.
KEGG compound C00069

Comment
Generic compound in reaction hierarchy

Cross-references
PubChem: 3369
